Boc-D-FMK
Homo sapiens, Comparative Toxicogenomics Database, MeSH C476029

Interactions in context:
- Boc-D-FMK inhibits the reaction [[Sirolimus co-treated with 7-hydroxystaurosporine] affects the localization of AIFM1 protein] (PMID 15767555)
- Boc-D-FMK inhibits the reaction [alvocidib results in increased cleavage of BID protein] (PMID 11464216)
- [Boc-D-FMK co-treated with Sirolimus] results in increased cleavage of CASP2 protein (PMID 15767555)
- Boc-D-FMK inhibits the reaction [[Sirolimus co-treated with 7-hydroxystaurosporine] results in increased cleavage of CASP2 protein] (PMID 15767555)
- Boc-D-FMK inhibits the reaction [alvocidib results in increased cleavage of and results in increased activity of CASP3 protein] (PMID 14555534)
- Boc-D-FMK inhibits the reaction [[Bortezomib co-treated with Sorafenib] results in increased cleavage of CASP3 protein] (PMID 16985072)
- Boc-D-FMK inhibits the reaction [[fludarabine co-treated with 2-(4-morpholinyl)-8-phenyl-4H-1-benzopyran-4-one] results in increased cleavage of CASP3 protein] (PMID 15850772)
- Boc-D-FMK inhibits the reaction [[Sirolimus co-treated with 7-hydroxystaurosporine] results in increased cleavage of CASP3 protein] (PMID 15767555)
- Boc-D-FMK inhibits the reaction [Sorafenib results in increased cleavage of and results in increased activity of CASP3 protein] (PMID 16007148)
- Boc-D-FMK inhibits the reaction [Sorafenib results in increased cleavage of and results in increased activity of CASP8 protein] (PMID 16007148)
- Boc-D-FMK inhibits the reaction [[Bortezomib co-treated with Butyrates] results in decreased expression of CCND1 protein] (PMID 15173093)
- Boc-D-FMK inhibits the reaction [[Bortezomib co-treated with Vorinostat] results in decreased expression of CCND1 protein] (PMID 15173093)
- Boc-D-FMK inhibits the reaction [[Sirolimus co-treated with 7-hydroxystaurosporine] affects the localization of DIABLO protein] (PMID 15767555)
- Boc-D-FMK inhibits the reaction [[Bortezomib co-treated with Butyrates] results in decreased expression of MCL1 protein] (PMID 15173093)
- Boc-D-FMK inhibits the reaction [[Bortezomib co-treated with Vorinostat] results in decreased expression of MCL1 protein] (PMID 15173093)
- Boc-D-FMK inhibits the reaction [[Bortezomib co-treated with Butyrates] results in decreased expression of XIAP protein] (PMID 15173093)
- Boc-D-FMK inhibits the reaction [[Bortezomib co-treated with Vorinostat] results in decreased expression of XIAP protein] (PMID 15173093)

Effects on cell and tissue processes:
- Boc-D-FMK inhibits the reaction [Cadmium affects apoptotic DNA fragmentation], in U937 Cells (PMID 10970901)
- Boc-D-FMK inhibits the reaction [Bortezomib promotes the reaction [Sorafenib results in increased apoptotic process]], in Myeloid Progenitor Cells, Cell Line, Tumor (PMID 16985072)
- Boc-D-FMK inhibits the reaction [[fludarabine co-treated with 2-(4-morpholinyl)-8-phenyl-4H-1-benzopyran-4-one] results in increased apoptotic process], in Jurkat Cells (PMID 15850772)
- Boc-D-FMK inhibits the reaction [Gallic Acid results in increased apoptotic process], in Lung, Cell Line, Tumor (PMID 10587295)
- Boc-D-FMK inhibits the reaction [[Sirolimus co-treated with 7-hydroxystaurosporine] results in increased apoptotic process], in U937 Cells (PMID 15767555)
- Boc-D-FMK inhibits the reaction [Sorafenib promotes the reaction [Bortezomib results in increased apoptotic process]], in Myeloid Progenitor Cells, Cell Line, Tumor (PMID 16985072)
